Leukotriene D4
Rattus norvegicus, Comparative Toxicogenomics Database, MeSH D017998

Leukotriene D4 results in decreased activity of protein:
- Mgst1 (PMID 9890956)

Leukotriene D4 results in increased expression of mRNA:
- Muc5ac (PMID 12654629)

Leukotriene D4 results in increased expression of protein:
- Muc5ac (PMID 12654629)

Interactions in context:
- IL13 protein results in increased abundance of Leukotriene D4 (PMID 12654629)
- [IL13 protein results in increased abundance of Leukotriene D4] which results in increased secretion of MUC5AC protein (PMID 12654629)
- verlukast inhibits the reaction [Leukotriene D4 results in increased expression of MUC5AC mRNA] (PMID 12654629)
- verlukast inhibits the reaction [Leukotriene D4 results in increased expression of MUC5AC protein] (PMID 12654629)

Effects on cell and tissue processes:
- Leukotriene D4 results in increased apoptotic process, in PC12 Cells (PMID 16756959)
- [[Tetrachlorodibenzodioxin results in increased arachidonic acid metabolic process] which results in increased leukotriene metabolic process] which results in decreased abundance of Leukotriene D4, in Liver (PMID 32387183)
- [Soot affects regulation of metabolic process] which results in increased abundance of Leukotriene D4, in Serum (PMID 31437482)
- Leukotriene D4 results in increased vasoconstriction, in Heart, Blood Vessels (PMID 8411190)
